# hsa-miR-153-5p

Organism: Homo sapiens
Source: miRTarBase
Content: experimentally tested microRNA to target interactions; genes are those of the organism named

Repressed targets with strong evidence (6):
- HIF1A (hypoxia inducible factor 1 subunit alpha): Luciferase reporter assay, Western blot (site TACAATGTTTGATTTT, AATATCTTGTTTTTTCTATGTAC); PMID 27554040
- RICTOR (RPTOR independent companion of MTOR complex 2): ELISA, qRT-PCR, Western blot; PMID 27295037
- AGO1 (argonaute RISC component 1): Luciferase reporter assay, Western blotting; PMID 33414440
- KMT5AP1 (KMT5A pseudogene 1): Luciferase reporter assay, qRT-PCR, Western blot; PMID 25954928
- ZEB2 (zinc finger E-box binding homeobox 2): Luciferase reporter assay, qRT-PCR, Western blot; PMID 25954928
- TGFB2 (transforming growth factor beta 2): Luciferase reporter assay, qRT-PCR, Western blot; PMID 25793604

Weak evidence from HITS-CLIP, PMID 19536157 (21):
- BMI1 (BMI1 proto-oncogene, polycomb ring finger)
- BTN3A2 (butyrophilin subfamily 3 member A2)
- CERS4 (ceramide synthase 4)
- COMMD3-BMI1 (COMMD3-BMI1 readthrough)
- COPS8 (COP9 signalosome subunit 8)
- HEATR5A (HEAT repeat containing 5A)
- NCAPG (non-SMC condensin I complex subunit G)
- SCOC (short coiled-coil protein)
- SLFN5 (schlafen family member 5)
- SMIM14 (small integral membrane protein 14)
- SMU1 (SMU1 DNA replication regulator and spliceosomal factor)
- SNRK (SNF related kinase)
- THSD7A (thrombospondin type 1 domain containing 7A)
- TLK1 (tousled like kinase 1)
- TMCO1 (transmembrane and coiled-coil domains 1)
- TMEM184C (transmembrane protein 184C)
- TMEM72 (transmembrane protein 72)
- YWHAH (tyrosine 3-monooxygenase/tryptophan 5-monooxygenase activation protein eta)
- ZNF260 (zinc finger protein 260)
- ZNF264 (zinc finger protein 264)
- ZNF503 (zinc finger protein 503)

Weak evidence from HITS-CLIP, PMID 21572407 (1):
EXOC2

Weak evidence from HITS-CLIP, PMID 23313552 (6):
NFIC, PANK1, PERP, SLC30A6, SRSF2, ZNF654

Weak evidence from HITS-CLIP, PMID 23824327 (99):
HLA-DRB1, DPH3, EXOC5, TOGARAM2, EPHB1, ZNF792, TAOK3, YAE1, AZI2, AP3M2, ARHGAP1, DCP2, NUDT4, SMIM7, MACROD2, DNAAF3, RFX1, ONECUT3, MDGA2, PAX5, FGF5, RBFOX1, ZFP14, NLGN4X, GNG12,
AIFM2, MAP3K1, MACC1, PPP2R1B, PPL, OTUD7A, GPR26, SLC41A1, WDR13, GSTCD, VDR, NSUN3, SBNO1, PDE12, SERPINC1, RAB3B, NLK, EMP2, SLFN12L, ZNF582, PDLIM5, ENO4, STX7, SLC16A10, SAMD5,
ZNF670, SPATA12, ERGIC1, TADA2A, MAP3K7, MAGI3, GABRB2, GNA14, MAPK14, JCAD, NPAS3, SPAST, TSPAN1, CEP57L1, LMAN1, ETV6, CPT1A, ATXN3, ZNF347, RAB23, DSE, ZNF274, TRIP10, GTF2H5, XIAP,
DDX53, DUSP18, LNPEP, RANGAP1, TRAPPC13, ZNF319, PCLAF, CTU1, ARSD, ANKRD50, POU3F2, ALKBH4, ARPC1B, DDO, SEC14L4, FAAP24, ZNF25, EID2B, PFKM, SIX6, RBM47, KCNB1, ZDHHC5, SLFN12

Weak evidence from HITS-CLIP, PMID 27418678 (25):
ACER3, CDH2, CEP41, CEP43, CLDN19, DMXL1, FOSL2, FZD2, GDPD1, GLCCI1, GSKIP, MAP3K13, OR1E1, PAQR8, PRELID2, RAB27A, RGS16, RTTN, SEMA3E, SLC33A1, SON, TTC39B, UBE2G2, UQCRFS1, VSTM4

Weak evidence from PAR-CLIP, PMID 20371350 (18):
- ARL6IP1 (ARL6 interacting reticulophagy regulator 1)
- CCNT1 (cyclin T1)
- CDKN2AIP (CDKN2A interacting protein)
- CKAP2L (cytoskeleton associated protein 2L)
- DAZAP2 (DAZ associated protein 2)
- FANCF (FA complementation group F)
- GLO1 (glyoxalase I)
- HIC2 (HIC ZBTB transcriptional repressor 2)
- HMGB2 (high mobility group box 2)
- INO80D (INO80 complex subunit D)
- KIAA1191 (KIAA1191)
- MSH6 (mutS homolog 6)
- MSL2 (MSL complex subunit 2)
- MYLIP (myosin regulatory light chain interacting protein)
- RO60 (Ro60, Y RNA binding protein)
- ZBTB37 (zinc finger and BTB domain containing 37)
- ZBTB7A (zinc finger and BTB domain containing 7A)
- ZNF229 (zinc finger protein 229)

Weak evidence from PAR-CLIP, PMID 21572407 (17):
- CARF (calcium responsive transcription factor)
- FOXG1 (forkhead box G1)
- GALNT4 (polypeptide N-acetylgalactosaminyltransferase 4)
- IER3IP1 (immediate early response 3 interacting protein 1)
- MAPK6 (mitogen-activated protein kinase 6)
- MOSMO (modulator of smoothened)
- PDCD10 (programmed cell death 10)
- PITX2 (paired like homeodomain 2)
- PLS1 (plastin 1)
- POC1B-GALNT4 (POC1B-GALNT4 readthrough)
- SYAP1 (synapse associated protein 1)
- UBE2Z (ubiquitin conjugating enzyme E2 Z)
- UBN2 (ubinuclein 2)
- UBXN2A (UBX domain protein 2A)
- ZNF266 (zinc finger protein 266)
- ZNF543 (zinc finger protein 543)
- ZNF791 (zinc finger protein 791)

Weak evidence from PAR-CLIP, PMID 22012620 (13):
- PLEK (pleckstrin)
- CSGALNACT1 (chondroitin sulfate N-acetylgalactosaminyltransferase 1)
- RNF111 (ring finger protein 111)
- NUDT5 (nudix hydrolase 5)
- CBR1 (carbonyl reductase 1)
- ZNF800 (zinc finger protein 800)
- RORA (RAR related orphan receptor A)
- MBNL1 (muscleblind like splicing regulator 1)
- CCDC25 (coiled-coil domain containing 25)
- UBA6 (ubiquitin like modifier activating enzyme 6)
- ACSS3 (acyl-CoA synthetase short chain family member 3)
- CRIM1 (cysteine rich transmembrane BMP regulator 1)
- PIWIL2 (piwi like RNA-mediated gene silencing 2)

Weak evidence from PAR-CLIP, PMID 22100165 (11):
- ACOX1 (acyl-CoA oxidase 1)
- DIP2C-AS1 (DIP2C antisense RNA 1)
- EXD2 (exonuclease 3'-5' domain containing 2)
- HMGN2 (high mobility group nucleosomal binding domain 2)
- MIDN (midnolin)
- NHS (NHS actin remodeling regulator)
- PAPOLA (poly(A) polymerase alpha)
- PRKAA2 (protein kinase AMP-activated catalytic subunit alpha 2)
- SMIM10 (small integral membrane protein 10)
- TRMT5 (tRNA methyltransferase 5)
- ZMYM2 (zinc finger MYM-type containing 2)

Weak evidence from PAR-CLIP, PMID 22291592 (1):
IPO7

Weak evidence from PAR-CLIP, PMID 23446348 (16):
- AKAP8 (A-kinase anchoring protein 8)
- IFT38 (intraflagellar transport 38)
- KIAA1586 (KIAA1586)
- MTA3 (metastasis associated 1 family member 3)
- PPM1A (protein phosphatase, Mg2+/Mn2+ dependent 1A)
- PPP2CA (protein phosphatase 2 catalytic subunit alpha)
- COIL (coilin)
- RCC2 (regulator of chromosome condensation 2)
- IRF2BP2 (interferon regulatory factor 2 binding protein 2)
- RAN (RAN, member RAS oncogene family)
- PTMA (prothymosin alpha)
- DVL3 (dishevelled segment polarity protein 3)
- FEM1B (fem-1 homolog B)
- PSMA2 (proteasome 20S subunit alpha 2)
- PLEKHA3 (pleckstrin homology domain containing A3)
- RPS23 (ribosomal protein S23)

Weak evidence from PAR-CLIP, PMID 23592263 (4):
TRMT6, RHOB, GRK2, SMIM12

Weak evidence from PAR-CLIP, PMID 24398324 (3):
MED13, SPTSSA, ZNF460

Weak evidence from PAR-CLIP, PMID 26701625 (6):
- NUP98 (nucleoporin 98 and 96 precursor)
- PKM (pyruvate kinase M1/2)
- RBPJ (recombination signal binding protein for immunoglobulin kappa J region)
- RNASEL (ribonuclease L)
- TMEM41B (transmembrane protein 41B)
- ZNF740 (zinc finger protein 740)

Weak evidence from PAR-CLIP, PMID 27292025 (2):
- LIPA (lipase A, lysosomal acid type)
- POFUT2 (protein O-fucosyltransferase 2)
